# 2-Hydroxybutanoic acid
KEGG compound C05984
Also called: 2-Hydroxybutyrate; 2-Hydroxybutyric acid; (S)-2-Hydroxybutanoate; (2S)-2-Hydroxybutanoic acid

Properties:
Formula: C4H8O3
Exact mass: 104.0473
Mol weight: 104.10

Reactions:
2-Hydroxybutanoic acid + NAD+ <=> 2-Oxobutanoate + NADH + H+ (R01000, EC 1.1.1.27)

Pathways:
Propanoate metabolism (map00640)

Classification:
Lipids > FA  Fatty acyls > FA01 Fatty Acids and Conjugates > FA0105 Hydroxy fatty acids

Cross-references:
PubChem: 8262
LIPIDMAPS: LMFA01050342
NIKKAJI: J57.683B
